Complex: Axin2-Ctnnb1-Apc complex
Species: Mus musculus
Database: CORUM
Description: The authors suggest that the assembly of a multiprotein complex by conductin controls the stability of b-catenin.
Functions: Wnt signaling pathway
Purification: anti tag coimmunoprecipitation
Reference: PMID 9554852

Subunits (3):
- Axin2 (axin 2): Axin-2 
- Ctnnb1 (catenin beta 1): Catenin beta-1
- Apc (APC, WNT signaling pathway regulator): Adenomatous polyposis coli protein
